MNXR173531: 3-sulfolactate bisulfite-lyase

Reaction: H(+) + pyruvate + sulfite = (2S)-3-sulfolactate
Mass and charge balanced.
EC numbers: 4.4.1.24 ((2R)-sulfolactate sulfo-lyase)

The same reaction in each source database:
- ModelSEED rxn15695 (3-sulfolactate bisulfite-lyase; R07633): (S)-3-Sulfolactate = Pyruvate + Sulfite
